MNXR118212: reaction in the MetaNetX namespace

Reaction: dTDP-beta-L-rhamnose (MNXM1106112) + spinosyn tricyclic macrolactone (MNXM97609) = dTDP (MNXM152) + H(+) (MNXM1) + rhamnosyl tricyclic spinosyn pseudoaglycone (MNXM97606)
Mass and charge balanced.
Compounds:
- dTDP-beta-L-rhamnose (MNXM1106112; chebi:57510), C16H24N2O15P2, charge -2, SMILES CC1=CN([C@H]2C[C@H](O)[C@@H](COP(=O)([O-])OP(=O)([O-])O[C@H]3O[C@@H](C)[C@H](O)[C@@H](O)[C@H]3O)O2)C(=O)NC1=O
- spinosyn tricyclic macrolactone (MNXM97609; metacycM:CPD-14629), C24H34O5, charge 0, SMILES CC[C@H]1CCC[C@H](O)[C@@H](C)C(=O)/C=C/[C@H]2[C@@H]3C[C@H](O)C[C@H]3C=C[C@H]2/C=C/C(=O)O1
- dTDP (MNXM152; chebi:58369), C10H13N2O11P2, charge -3, SMILES CC1=CN([C@H]2C[C@H](O)[C@@H](COP(=O)([O-])OP(=O)([O-])[O-])O2)C(=O)NC1=O
- H(+) (MNXM1; mnx:PROTON), H, charge 1, SMILES [H+]
- rhamnosyl tricyclic spinosyn pseudoaglycone (MNXM97606; metacycM:CPD-14630), C30H44O9, charge 0, SMILES CC[C@H]1CCC[C@H](O)[C@@H](C)C(=O)/C=C/[C@H]2[C@@H]3C[C@H](O[C@@H]4O[C@@H](C)[C@H](O)[C@@H](O)[C@H]4O)C[C@H]3C=C[C@H]2/C=C/C(=O)O1

The same reaction in each source database:
- MetaCyc RXN-13629: spinosyn tricyclic macrolactone + dTDP-beta-L-rhamnose => rhamnosyl tricyclic spinosyn pseudoaglycone + dTDP + H+
- ModelSEED rxn41766: dTDP-rhamnose + (2R,3aS,5aS,10S,14S,15R,18aS,18bR)-10-ethyl-2,14-dihydroxy-15-methyl-1H,2H,3H,3aH,5aH,8H,10H,11H,12H,13H,14H,15H,16H,18aH,18bH-indeno[5,4-e]oxacyclopentadecane-8,16-dione = dTDP + (2R,3aS,5aS,10S,14S,15R,18aS,18bR)-10-ethyl-14-hydroxy-15-methyl-2-{[(3R,4R,5R,6S)-3,4,5-trihydroxy-6-methyloxan-2-yl]oxy}-1H,2H,3H,3aH,5aH,8H,10H,11H,12H,13H,14H,15H,16H,18aH,18bH-indeno[5,4-e]oxacyclopentadecane-8,16-dione
